GORASP1: pathway-derived functional interactions
Reactome functional interaction network. Organism: Homo sapiens.

GORASP1 is acted on by [activation, catalysis] CCNB1, CDK1.
GORASP1 is acted on by [catalysis] CCNB2, CSNK1D.
GORASP1 is functionally linked, without direction, to [same complex, same reaction] TRAPPC2B.
GORASP1 is functionally linked, without direction, to [same complex, shared input] ANK1, ANK2, ANK3, ARCN1, AREG, BET1, BET1L, CD55, CD59, CNIH1, CNIH2, CNIH3, COG1, COG2, COG3, COG4, COG5, COG6, COG7, COG8, COL7A1, COPA, COPB1, COPB2, COPE, COPG1, COPG2, COPZ1, COPZ2, CTSC, CTSZ, F5, F8, FOLR1, GOLGB1, GOSR1, GOSR2, GRIA1, INS, KDELR1, LMAN1, MCFD2, PLK1, RAB1A, RAB1B, SEC13, SEC22B, SEC23A, SEC23IP, SEC24A, SEC24B, SEC24C, SEC24D, SEC31A, SERPINA1, SPTA1, SPTAN1, SPTB, SPTBN1, SPTBN2, SPTBN4, SPTBN5, STX5, TGFA, TMED10, TMED2, TMED3, TMED7, TMED9, TMEM115, TRAPPC1, TRAPPC10, TRAPPC2L, TRAPPC3, TRAPPC4, TRAPPC5, TRAPPC6A, TRAPPC6B, TRAPPC9, USO1, YKT6.
GORASP1 is functionally linked, without direction, to [same complex] GOLGA2.
GORASP1 is functionally linked, without direction, to [same reaction] BLZF1, GORASP2, RAB2A.
GORASP1 is functionally linked, without direction, to [shared input] ACTR10, ACTR1A, CAPZA1, CAPZA2, CAPZA3, CAPZB, DCTN1, DCTN2, DCTN3, DCTN4, DCTN5, DCTN6, DYNC1H1, DYNC1I1, DYNC1I2, DYNC1LI1, DYNC1LI2, DYNLL1, DYNLL2, SCFD1.